MNXR103168: Progesterone exchange

Reaction: progesterone (MNXM730474) [side 1] = progesterone (MNXM730474) [side 2]
Mass and charge balanced. Transport between compartments.
Compounds:
- progesterone (MNXM730474; chebi:17026), C21H30O2, charge 0, SMILES CC(=O)[C@H]1CC[C@H]2[C@@H]3CCC4=CC(=O)CC[C@]4(C)[C@H]3CC[C@]12C

The same reaction in each source database:
- BiGG EX_prgstrn_e (Progesterone exchange): Prgstrn c [model boundary] = Prgstrn c [extracellular]
- BiGG PRGSTRNt (Progesterone transport): Prgstrn c [cytosol] = Prgstrn c [extracellular]
- VMH PRGSTRNt: progesterone [extracellular] => progesterone [cytosol]
